Pathway figure: An Overview on Diffuse Large B-Cell Lymphoma Models: Towards a Functional Genomics Approach
Paper: An Overview on Diffuse Large B-Cell Lymphoma Models: Towards a Functional Genomics Approach. Natalia Yanguas-Casás, et al. Cancers (Basel). 2021 Jun;13(12):2893. PMC8226720, F1
Text mining of the figure suggests these Homo sapiens genes: DTX1, EP300, EZH2, CD27, CD70, BCR, SGK1, BTG1, IRF8, CD40, TNFAIP3, IL6, BCL6, CCND1, TET2, ST2, TNFRSF14, KMT2D
Text mining of the figure suggests these Mus musculus genes: Dtx1, Ep300, Ezh2, Cd27, Cd70, Bcr, Sgk1, Btg1, Irf8, Cd40, Tnfaip3, Il6, Bcl6, Ccnd1, Tet2, Tnfrsf14, Kmt2d

Caption: Diffuse large B-cell lymphoma complexity: untangling the networks underlying genetic subtypes. Schematic view of the most relevant genetic events in B-cell physiology pathways for each genetic subtype (GS) highlighted in purple (MCD), light blue (BN2), yellow (EZB), green (N1), or red (ST2), as described in the figure key. Mutations in CD79A and CD79B and SYK lead to chronic activation of the B-cell receptor (BCR; of special importance in the MCD GS), which triggers the activation of SYK, BTK, and PKC promoting the formation of the CARD11-BCL10-MALT1 complex. Mutations in genes that encode all the components in this complex can be identified in a subset of DLBCLs and are especially relevant for the BN2 GS. Mutations in genes that encode MYD88, IRAK1, and IRAK4 activate Toll-like receptor (TLR) signaling, which is further promoted by alterations in positive regulators downstream TLR, such as TRAF6. Alterations in Notch signaling, binding of CD27 to CD70, and BCR activation also lead to abnormal activation of PI3K-AKT-mTOR pathway, which also presents genetic alterations in this disorder. Most of these pathways converge in the activation of IKK and downstream NF-κB signaling, promoting lymphomagenesis. Tumor cell survival is boosted by alterations in the BLC2 and BCL6 axis, TP53, and imbalances in cytokine related pathways: interleukins (IL), interferon gamma (IFNγ), or tumor necrosis factor (TNF), which overall lead to increased survival and decreased apoptosis in these cells. Alterations at the nuclear level are also common in all genetic subtypes (except for the N1 subtype), and involve p53, DNA damage pathway, epigenetic regulators, and other components involved in proliferation and survival cell processes. Currently, there are targeted therapies against several components downstream these pathways (tagged with a pill icon). Activating genetic events are highlighted with a star, while those involving inactivation are flagged with a hexagon.
